Toxicity of tetanus toxin (tetX)

Organism: Homo sapiens
Source: Reactome R-HSA-5250982

Parent pathway: Clostridium neurotoxicity

Tetanus toxin (tetX, also known as TeNT), a disulfide-bonded heavy chain (HC) - light chain (LC) dimer, is secreted from bacteria growing in an infected wound directly into the circulation. Circulating toxin molecules associate with gangliosides at a synapse of a target neuron. The toxin is taken up into clathrin-coated vesicles that reach the neuron cell body by retrograde transport and then possibly other neurons before undergoing acidification. Vesicle acidification causes a conformational change in the toxin, allowing its HC part to function as a channel through which its LC part is extruded into the neuronal cytosol. Cleavage of the HC - LC disulfide bond releases the LC into the cytosol, where it functions as a zinc metalloprotease to cleave vesicle-associated membrane protein 2 (VAMP2), thereby blocking synaptic vesicle exocytosis (Lalli et al. 2003).
References, PMID: 13678859

Steps in order:

Reaction 1: tetX HC:LC binds target cell-surface gangliosides
Tetanus toxin disulfide-bonded heavy chain - light chain dimer (tetX HC:LC) binds gangliosides on the plasma membrane of a human target cell (Chen et al. 2009; Deinhardt et al. 2006).
Equation: GM1a [plasma membrane] + tetX HC:LC dimer [extracellular region] + GD3 [plasma membrane] => tetX:gangliosides [plasma membrane]
Where:
  GM1a = alpha-N-acetylneuraminosyl-(2->3)-[beta-D-galactosyl-(1->3)-N-acetyl-beta-D-galactosaminyl-(1->4)]-beta-D-galactosyl-(1->4)-beta-D-glucosyl-(1<->1')-N-acylsphingosine
  tetX HC:LC dimer = complex of tetX(458-1315) disulfide bonded, TeNT LC:Zn2+ disulfide bonded
  tetX(458-1315) disulfide bonded: with L-cystine (cross-link) at 466
  TeNT LC:Zn2+ disulfide bonded = complex of Zn2+, tetX(2-457) disulfide bonded
  tetX(2-457) disulfide bonded: with L-cystine (cross-link) at 438
  GD3 = alpha-Neu5NAc-(2->8)-alpha-Neu5NAc-(2->3)-beta-D-Gal-(1->4)-beta-D-Glc-(1<->1')-Cer
  tetX:gangliosides = complex of GM1a, TeNT HC:LC dimer, GD3
  TeNT HC:LC dimer = complex of tetX(458-1315) disulfide bonded, TeNT LC:Zn2+ disulfide bonded
References, PMID: 19602728, 16880274
Next: step 2

Reaction 2: Clathrin-mediated endocytosis of tetX HC:LC:gangliosides
Ganglioside-bound tetanus toxin disulfide-bonded heavy chain - light chain dimer (tetX HC:LC) is taken up into the target cell by clathrin-mediated endocytosis (Deinhardt et al. 2006).
Equation: tetX:gangliosides [plasma membrane] => tetX:gangliosides [clathrin-coated endocytic vesicle membrane]
References, PMID: 16880274
Next: step 3

Reaction 3: Retrograde transport of internalized tetX HC:LC:gangliosides
Vesicles containing ganglioside-bound tetanus toxin disulfide-bonded heavy chain - light chain dimer (tetX HC:LC) are transported in a retrograde fashion away from the target cell synapse where they were formed into the cell body (Lalli et al. 2003).
Equation: tetX:gangliosides [clathrin-coated endocytic vesicle membrane] => tetX:gangliosides [endocytic vesicle membrane]
References, PMID: 13678859
Next: step 4

Reaction 4: tetX HC transports tetX LC from target cell endosome membrane into cytosol
Acidification of the vesicle containing tetanus toxin disulfide-bonded heavy chain - light chain dimer (tetX HC:LC) is inferred to cause a conformational change in the toxin dimer, allowing the HC part of the toxin to function as a channel through which its LC part is extruded into the neuronal cytosol (Montal 2010).
Equation: tetX:gangliosides [endocytic vesicle membrane] => GD3 [endocytic vesicle membrane] + tetX LC:Zn2+ [cytosol] + tetX HC [endocytic vesicle membrane] + GM1a [endocytic vesicle membrane]
Enzyme or catalyst: tetX:gangliosides [endocytic vesicle membrane], transmembrane protein transporter activity (active unit: tetX(458-1315) disulfide bonded)
Activators (+): H+ [endocytic vesicle lumen]
Where:
  tetX LC:Zn2+ = complex of tetX(2-457), Zn2+
References, PMID: 20233039
Next: step 5

Reaction 5: tetX LC cleaves target cell VAMP2
Tetanus toxin light chain (tetX LC), in the cytosol of a target cell, catalyzes the removal of an aminoterminal peptide from vesicle-associated membrane protein 2 (VAMP2). tetX LC is a zinc metalloprotease (Foran et al. 1994; Schiavo et al. 1992). VAMP2 is associated with the cytosolic face of the target cell synaptic vesicle and is required for vesicle docking and exocytosis. Its cleavage by botulinum toxin blocks exocytosis and in vivo leads to a long-lasting spastic paralysis (Link et al. 1992).
Equation: VAMP2 [synaptic vesicle membrane] => VAMP2(2-76) [cytosol] + VAMP2(77-116) [synaptic vesicle membrane]
Enzyme or catalyst: tetX LC:Zn2+ [cytosol], metalloendopeptidase activity (EC 3.4.24.-)
References, PMID: 1396558, 1361727, 7803399

Genes (1): VAMP2
Clostridium tetani E88 genes: tetX